Ortholog: apolipoprotein D and lipocalin family protein
KEGG ortholog K03098
Symbol: APOD

Functional classification:
* KEGG Orthology (KO) > Brite Hierarchies > Protein families: signaling and cellular processes > Exosome
* Exosome > Exosomal proteins > Exosomal proteins of other cancer cells

Genes in model organisms:
* Homo sapiens (human): APOD
* Mus musculus (house mouse): Apod
* Drosophila melanogaster (fruit fly): NLaz, GLaz
* Arabidopsis thaliana (thale cress): TIL
* Escherichia coli K-12 MG1655: blc
* Rattus norvegicus (rat): Apod
* Danio rerio (zebrafish): apoda.2, apodb, apoda.1
* Oryza sativa japonica (Japanese rice): 4329967, 4345681
* Pseudomonas aeruginosa PAO1: blc

Cross-references:
* COG: COG3040

References:
* Weech PK et al. Apolipoprotein D--an atypical apolipoprotein. Prog Lipid Res 30:259-66 (1991) PMID:1823944
* Campanacci V et al. The crystal structure of the Escherichia coli lipocalin Blc suggests a possible role in phospholipid binding. FEBS Lett 562:183-8 (2004) doi:10.1016/S0014-5793(04)00199-1
